Pathway figure: SRC-3Δ4 isoform acts a signaling adaptor for EGF-dependent cancer cell migration and invasion
Paper: Minireview: Steroid Receptor Coactivator-3: A Multifarious Coregulator in Mammary Gland Metastasis. John P. Lydon, et al. Endocrinology. 2011 Jan;152(1):19-25. PMC3219052, Figure 1
Possible Homo sapiens genes, matched automatically to the figure's text: EGF, GRB2, NCK1, EGFR

Caption: The SRC-3Δ4 isoform acts a signaling adaptor for EGF-dependent cancer cell migration and invasion. A, Comparative structures of full-length SRC-3 and the SRC-3Δ4 isoform. The basic-helix-loop-helix, Per/ARNT/Sim, receptor interaction, and activation domains are denoted by bHLH, PAS, RID, and AD, respectively; Q denotes the glutamine-rich region (). The three phosphorylation sites in the SRC-3Δ4 isoform that are essential for its signal adaptor function in growth factor signaling are indicated. B, Phosphorylated SRC-3Δ4 acts as a signaling adaptor for EGF→FAK→c-Src transduction pathway that leads to cancer cell migration, invasion, and metastasis (see text for details).
